Kinetic measurements of one enzymatic reaction
Chondromyces crocatus: tyrosine 2,3-aminomutase (EC 5.4.3.6), cmdF (Q0VZ68). Source: Discovery of additional members of the tyrosine aminomutase enzyme family and the mutational analysis of CmdF (PMID 19222035).
  forward direction; rate law Michaelis-Menten; recombinant; pH 8.8, 30 °C; Km(L-Tyrosine) 0.000377 ± 5.3e-05 M, concentration(L-Tyrosine) 5e-05 to 0.0018 M, kcat 0.0072 ± 0.0004 s^-1
  forward direction
Cupriavidus metallidurans: tyrosine 2,3-aminomutase (EC 5.4.3.6), Rmet_0231 (Q1LRV9). Source: Discovery of additional members of the tyrosine aminomutase enzyme family and the mutational analysis of CmdF (PMID 19222035).
  forward direction; rate law Michaelis-Menten; recombinant; pH 8.8, 30 °C; kcat 0.0009 ± 0.0001 s^-1, Km(L-Tyrosine) 0.000348 ± 3.8e-05 M, concentration(L-Tyrosine) 5e-05 to 0.0018 M
Streptomyces globisporus: tyrosine 2,3-aminomutase (EC 5.4.3.6), Q8GMG0. Source: Kinetic analysis of the 4-methylideneimidazole-5-one-containing tyrosine aminomutase in enediyne antitumor antibiotic C-1027 biosynthesis (PMID 14580219).
  forward direction; rate law Michaelis-Menten; recombinant; 25 °C; concentration(unknown compound) 0.3 to 0.7 mg/ml, Km(L-Tyrosine) 2.8e-05 ± 2e-06 M, kcat 0.01 ± 0.001 s^-1, concentration(L-Tyrosine) 0 to 0.001 M, kcat/Km(L-Tyrosine) 360 ± 44 M^-1 s^-1
  forward direction
  forward direction; inhibited by 4-Coumarate; rate law Competitive inhibition; recombinant; 25 °C; Ki(4-Coumarate) 9.2e-05 ± 1.5e-05 M, concentration(4-Coumarate) 0 to 0.001 M, concentration(L-Tyrosine) 0 to 0.001 M

Reaction: L-Tyrosine <-> beta-Tyrosine (SABIO-RK)